MNXR207204: reaction in the MetaNetX namespace

Reaction: L-citrulline (MNXM1582139) [side 1] + glycine (MNXM29) [side 2] = L-citrulline (MNXM1582139) [side 2] + glycine (MNXM29) [side 1]
Mass and charge balanced. Transport between compartments.
Compounds:
- L-citrulline (MNXM1582139; vmhM:citr_L), C6H13N3O3, charge 0, SMILES NC(=O)NCCC[C@H]([NH3+])C(=O)[O-]
- glycine (MNXM29; chebi:57305), C2H5NO2, charge 0, SMILES [NH3+]CC(=O)[O-]

The same reaction in each source database:
- VMH r2056: Glycine [cytosol] + L-citrulline [extracellular] => Glycine [extracellular] + L-citrulline [cytosol]
